Pathway: N-acetylneuraminate degradation
Organism: Escherichia coli O81 (strain ED1a)

Class: Amino-sugar metabolism

Sub-pathway: D-fructose 6-phosphate from N-acetylneuraminate
Step 5 of 5: Glucosamine-6-phosphate deaminase, gene nagB (ECED1_0659), UniProt B7MPI3, EC 3.5.99.6
  alpha-D-glucosamine 6-phosphate + H2O = beta-D-fructose 6-phosphate + NH4(+) [RHEA:12172]
  Regulation: Allosterically activated by N-acetylglucosamine 6-phosphate (GlcNAc6P).
  Evidence for the pathway: by sequence model
